Reactions and enzymes of one metabolic pathway
1. melatonin + hydrogen peroxide = N1-acetyl-N2-formyl-5-methoxykynuramine + H2O
   enzyme:  (EC SPONTANEOUS)
   note: This reaction can proceed by multiple enzymatic and non-enzymatic mechanisms |CITS: [19573038] [16148002]|.; natural substrates
   ids: MetaCyc RXN-11071
2. N1-acetyl-N2-formyl-5-methoxykynuramine + H2O = N-acetyl-5-methoxykynurenamine + formate + H+
   enzyme: no enzyme assigned
   note: natural substrates
   ids: MetaCyc RXN-11073
Gene names in square brackets are Swiss-Prot proteins with that EC number.

Pathway: melatonin degradation III (MetaCyc pathway; reactions matched in BKMS-react)